Pathway figure: Signaling mechanisms important for endocrine resistance and which are currently targeted in clinical trials, combined with aromatase inhibitors
Paper: Aromatase inhibition 2013: clinical state of the art and questions that remain to be solved. Per Eystein Lønning, et al. Endocr Relat Cancer. 2013 Aug;20(4):R183-R201. PMC3689263, F2
Possible Homo sapiens genes, matched automatically to the figure's text: EGF, IGF1, SRC, CDK4
Possible Mus musculus genes, matched automatically to the figure's text: Egf, Igf1, ras, Src, Mtor, Cdk4

Caption: Signaling mechanisms important for endocrine resistance and which are currently targeted in clinical trials, combined with aromatase inhibitors. (1) IGF1 or IGF1R neutralizing antibodies (AMG-479 in study NCT00626106 a.o.). (2) HER-2 blocking therapy (trastuzumab emtansine in study NCT01745965 a.o.). (3) Inhibitors of PI3K, Akt, and/or mTOR pathway (everolimus in study NCT01698918 a.o.). (4) Src inhibitors (dasatinib in study NCT00696072 a.o.). (5) AMPK activator (metformin in study NCT01654185 a.o.). (6) Inhibitors of Ras-Raf-MEK-MAPK pathway (MEK inhibitor AZD6244, combined with fulvestrant after progression on aromatase inhibitor in NCT01160718). (7) Gamma secretase inhibitor (RO4929097 in study NCT01208441 a.o.). (8) HDAC inhibitors (vorinostat in study NCT01153672 a.o.). (9) CDK4/6 inhibitor (PD0332991 in study NCT01740427 a.o.).
